MIR1255A (Homo sapiens): relations recorded in Comparative Toxicogenomics Database

MIR1255A is affected by Silver [PMID 26551752]; sodium arsenite [PMID 34032870].